SORL1 (Homo sapiens): relations recorded in Comparative Toxicogenomics Database
Gene-to-gene relations here were derived automatically, often by joining two papers through a shared chemical. They need not mean that one gene acts on the other.

SORL1 has its expression controlled by HIF1A [PMID 23486467]; NOG [PMID 27188386]; PPARG [PMID 16197558]; TGFB1 [PMID 30165855].
SORL1 has its state changed by AQP7 [PMID 11972053, 32406909]; AQP9 [PMID 11972053, 19341753, 32406909]; AS3MT [PMID 28537708, 32406909]; CTSL [PMID 23968587, 32406909]; GSTO1 [PMID 16930657, 32406909]; PNP [PMID 12928150, 19248796, 32406909]; SLCO1B1 [PMID 16479312, 32406909].
SORL1 is affected by 17beta-estradiol [PMID 21185374, 30165855, 32145629]; 2,3,7,8-tetrachlorodibenzodioxine [PMID 11489354, 19574409, 20106945, 20348232, 21215274, 21632981 and 1 more]; 2-palmitoylglycerol [PMID 37199045]; 3-methylcholanthrene [PMID 20348232]; Aflatoxin B2 alpha [PMID 30157460]; Arsenic [PMID 18414638, 25304211]; CGP 52608 [PMID 28238834]; Copper [PMID 31162603]; N(alpha)-methyl-L-tryptophan [PMID 31054353]; O-methyleugenol [PMID 32234424]; Rosiglitazone [PMID 25596134]; S-(1,2-dichlorovinyl)-L-cysteine [PMID 35811015]; Zinc deficiency [PMID 22171008]; aflatoxin B1 [PMID 20106945, 27153756]; all-trans-retinoic acid [PMID 21934132, 23724009, 33167477]; amphotericin B [PMID 28534445]; arsenite(3-) [PMID 32406909]; atazanavir sulfate [PMID 33819548]; benzene [PMID 19162166]; benzene-1,2,4-triol [PMID 17572062]; benzo[a]pyrene [PMID 20106945, 21839799, 22300585, 26238291, 27901495, 30157460 and 2 more]; benzo[e]pyrene [PMID 30157460]; bisphenol A [PMID 22576693, 25181051, 31601247]; carbamazepine [PMID 25979313]; chelator [PMID 31162603].
SORL1 is affected by chenodeoxycholic acid [PMID 33819548]; chloroacetaldehyde [PMID 25596134]; cidofovir anhydrous [PMID 25596134]; ciglitazone [PMID 16197558]; cisplatin [PMID 25596134, 27594783]; clodronic acid [PMID 25596134]; cobalt dichloride [PMID 19376846, 23486467]; copper(II) sulfate [PMID 19549813]; cyclosporin A [PMID 20106945, 25562108, 25596134, 27989131, 33819548]; deoxycholic acid [PMID 33819548]; dioxygen [PMID 23486467, 24205000, 25596134]; dorsomorphin [PMID 27188386]; doxorubicin [PMID 29803840]; fenofibrate [PMID 25596134]; fulvestrant [PMID 31601247]; glycochenodeoxycholic acid [PMID 33819548]; glycocholic acid [PMID 33819548]; glycodeoxycholic acid [PMID 33819548]; hydrogen peroxide [PMID 20044591]; ibuprofen [PMID 25596134]; leflunomide [PMID 28988120]; lipopolysaccharide [PMID 35811015]; menadione [PMID 20044591]; methapyrilene [PMID 30157460]; methylmercury chloride [PMID 23179753, 27188386].
SORL1 is affected by nefazodone [PMID 33819548]; nickel sulfate [PMID 22714537]; ozone [PMID 35430440]; paracetamol [PMID 17562736, 21420995, 25596134, 29067470, 33819548]; pentanal [PMID 26079696]; phenylmercury acetate [PMID 26272509, 27188386]; propanal [PMID 26079696]; quercitrin [PMID 25193878]; ribonucleotide; rotenone [PMID 29955902]; sarpogrelate [PMID 24650663]; serotonin [PMID 24650663]; sodium arsenite [PMID 22714537, 28589171, 29361514, 36209798]; sulforaphane [PMID 31838189]; tartrazine [PMID 33819548]; thimerosal [PMID 27188386]; trichostatin A [PMID 24935251, 26272509, 27188386]; triclosan [PMID 30510588]; tris(2-butoxyethyl) phosphate [PMID 29024780]; valproic acid [PMID 19101580, 22045034, 24935251, 25979313, 29427782]; vorinostat [PMID 27188386].
SORL1 is in a complex with AHR; ARNT; G3BP1; HIF1A; PLAUR; RORA.